Organism: Bos taurus

Pathways
De Novo Triacylglycerol Biosynthesis TG(19:0/i-21:0/16:0) (SMP0109025); De Novo Triacylglycerol Biosynthesis TG(19:0/i-21:0/17:0) (SMP0109026); De Novo Triacylglycerol Biosynthesis TG(19:0/i-21:0/18:0) (SMP0109027); De Novo Triacylglycerol Biosynthesis TG(19:0/i-21:0/8:0) (SMP0109028); De Novo Triacylglycerol Biosynthesis TG(19:0/i-21:0/a-13:0) (SMP0109029); De Novo Triacylglycerol Biosynthesis TG(19:0/i-21:0/a-15:0) (SMP0109030); De Novo Triacylglycerol Biosynthesis TG(19:0/i-21:0/a-17:0) (SMP0109031); De Novo Triacylglycerol Biosynthesis TG(19:0/i-21:0/i-12:0) (SMP0109032); De Novo Triacylglycerol Biosynthesis TG(19:0/i-21:0/i-13:0) (SMP0109033); De Novo Triacylglycerol Biosynthesis TG(19:0/i-21:0/i-14:0) (SMP0109034); De Novo Triacylglycerol Biosynthesis TG(19:0/i-21:0/i-15:0) (SMP0109035); De Novo Triacylglycerol Biosynthesis TG(19:0/i-21:0/i-16:0) (SMP0109036); De Novo Triacylglycerol Biosynthesis TG(19:0/i-21:0/i-17:0) (SMP0109037); De Novo Triacylglycerol Biosynthesis TG(19:0/i-21:0/i-18:0) (SMP0109038); De Novo Triacylglycerol Biosynthesis TG(19:0/i-21:0/i-19:0) (SMP0109039); De Novo Triacylglycerol Biosynthesis TG(19:0/i-21:0/i-21:0) (SMP0109040); De Novo Triacylglycerol Biosynthesis TG(19:0/i-21:0/i-22:0) (SMP0109041); De Novo Triacylglycerol Biosynthesis TG(19:0/i-21:0/i-24:0) (SMP0109042); De Novo Triacylglycerol Biosynthesis TG(19:0/i-22:0/12:0) (SMP0109043); De Novo Triacylglycerol Biosynthesis TG(19:0/i-22:0/13:0) (SMP0109044); De Novo Triacylglycerol Biosynthesis TG(19:0/i-22:0/14:0) (SMP0109045); De Novo Triacylglycerol Biosynthesis TG(19:0/i-22:0/15:0) (SMP0109046); De Novo Triacylglycerol Biosynthesis TG(19:0/i-22:0/16:0) (SMP0109047); De Novo Triacylglycerol Biosynthesis TG(19:0/i-22:0/17:0) (SMP0109048); De Novo Triacylglycerol Biosynthesis TG(19:0/i-22:0/18:0) (SMP0109049); De Novo Triacylglycerol Biosynthesis TG(19:0/i-22:0/8:0) (SMP0109050); De Novo Triacylglycerol Biosynthesis TG(19:0/i-22:0/a-13:0) (SMP0109051); De Novo Triacylglycerol Biosynthesis TG(19:0/i-22:0/a-15:0) (SMP0109052); De Novo Triacylglycerol Biosynthesis TG(19:0/i-22:0/a-17:0) (SMP0109053); De Novo Triacylglycerol Biosynthesis TG(19:0/i-22:0/i-12:0) (SMP0109054); De Novo Triacylglycerol Biosynthesis TG(19:0/i-22:0/i-13:0) (SMP0109055); De Novo Triacylglycerol Biosynthesis TG(19:0/i-22:0/i-14:0) (SMP0109056); De Novo Triacylglycerol Biosynthesis TG(19:0/i-22:0/i-15:0) (SMP0109057); De Novo Triacylglycerol Biosynthesis TG(19:0/i-22:0/i-16:0) (SMP0109058); De Novo Triacylglycerol Biosynthesis TG(19:0/i-22:0/i-17:0) (SMP0109059); De Novo Triacylglycerol Biosynthesis TG(19:0/i-22:0/i-18:0) (SMP0109060); De Novo Triacylglycerol Biosynthesis TG(19:0/i-22:0/i-19:0) (SMP0109061); De Novo Triacylglycerol Biosynthesis TG(19:0/i-22:0/i-22:0) (SMP0109062); De Novo Triacylglycerol Biosynthesis TG(19:0/i-22:0/i-24:0) (SMP0109063); De Novo Triacylglycerol Biosynthesis TG(19:0/i-24:0/12:0) (SMP0109064); De Novo Triacylglycerol Biosynthesis TG(19:0/i-24:0/13:0) (SMP0109065); De Novo Triacylglycerol Biosynthesis TG(19:0/i-24:0/14:0) (SMP0109066); De Novo Triacylglycerol Biosynthesis TG(19:0/i-24:0/15:0) (SMP0109067); De Novo Triacylglycerol Biosynthesis TG(19:0/i-24:0/16:0) (SMP0109068); De Novo Triacylglycerol Biosynthesis TG(19:0/i-24:0/17:0) (SMP0109069); De Novo Triacylglycerol Biosynthesis TG(19:0/i-24:0/18:0) (SMP0109070); De Novo Triacylglycerol Biosynthesis TG(19:0/i-24:0/8:0) (SMP0109071); De Novo Triacylglycerol Biosynthesis TG(19:0/i-24:0/a-13:0) (SMP0109072); De Novo Triacylglycerol Biosynthesis TG(19:0/i-24:0/a-15:0) (SMP0109073); De Novo Triacylglycerol Biosynthesis TG(19:0/i-24:0/a-17:0) (SMP0109074); De Novo Triacylglycerol Biosynthesis TG(19:0/i-24:0/i-12:0) (SMP0109075); De Novo Triacylglycerol Biosynthesis TG(19:0/i-24:0/i-13:0) (SMP0109076); De Novo Triacylglycerol Biosynthesis TG(19:0/i-24:0/i-14:0) (SMP0109078); De Novo Triacylglycerol Biosynthesis TG(19:0/i-24:0/i-15:0) (SMP0109079); De Novo Triacylglycerol Biosynthesis TG(19:0/i-24:0/i-16:0) (SMP0109080); De Novo Triacylglycerol Biosynthesis TG(19:0/i-24:0/i-17:0) (SMP0109081); De Novo Triacylglycerol Biosynthesis TG(19:0/i-24:0/i-18:0) (SMP0109082); De Novo Triacylglycerol Biosynthesis TG(19:0/i-24:0/i-19:0) (SMP0109083); De Novo Triacylglycerol Biosynthesis TG(19:0/i-24:0/i-24:0) (SMP0109084); De Novo Triacylglycerol Biosynthesis TG(20:0/10:0/10:0) (SMP0108330); De Novo Triacylglycerol Biosynthesis TG(20:0/10:0/14:0) (SMP0108290); De Novo Triacylglycerol Biosynthesis TG(20:0/10:0/17:0) (SMP0108312); De Novo Triacylglycerol Biosynthesis TG(20:0/10:0/19:0) (SMP0108270); De Novo Triacylglycerol Biosynthesis TG(20:0/10:0/21:0) (SMP0108300); De Novo Triacylglycerol Biosynthesis TG(20:0/10:0/22:0) (SMP0108259); De Novo Triacylglycerol Biosynthesis TG(20:0/12:0/10:0) (SMP0108320); De Novo Triacylglycerol Biosynthesis TG(20:0/12:0/12:0) (SMP0108331); De Novo Triacylglycerol Biosynthesis TG(20:0/12:0/13:0) (SMP0108318); De Novo Triacylglycerol Biosynthesis TG(20:0/12:0/16:0) (SMP0108293); De Novo Triacylglycerol Biosynthesis TG(20:0/12:0/17:0) (SMP0108304); De Novo Triacylglycerol Biosynthesis TG(20:0/12:0/18:0) (SMP0108297); De Novo Triacylglycerol Biosynthesis TG(20:0/12:0/19:0) (SMP0108288); De Novo Triacylglycerol Biosynthesis TG(20:0/12:0/21:0) (SMP0108322); De Novo Triacylglycerol Biosynthesis TG(20:0/12:0/22:0) (SMP0108314); De Novo Triacylglycerol Biosynthesis TG(20:0/12:0/8:0) (SMP0108263); De Novo Triacylglycerol Biosynthesis TG(20:0/12:0/a-13:0) (SMP0109085); De Novo Triacylglycerol Biosynthesis TG(20:0/12:0/a-15:0) (SMP0109086); De Novo Triacylglycerol Biosynthesis TG(20:0/12:0/a-17:0) (SMP0109087); De Novo Triacylglycerol Biosynthesis TG(20:0/12:0/a-25:0) (SMP0109088); De Novo Triacylglycerol Biosynthesis TG(20:0/12:0/i-12:0) (SMP0109090); De Novo Triacylglycerol Biosynthesis TG(20:0/12:0/i-13:0) (SMP0109091); De Novo Triacylglycerol Biosynthesis TG(20:0/12:0/i-14:0) (SMP0109092); De Novo Triacylglycerol Biosynthesis TG(20:0/12:0/i-15:0) (SMP0109093); De Novo Triacylglycerol Biosynthesis TG(20:0/12:0/i-16:0) (SMP0109094); De Novo Triacylglycerol Biosynthesis TG(20:0/12:0/i-17:0) (SMP0109095); De Novo Triacylglycerol Biosynthesis TG(20:0/12:0/i-18:0) (SMP0109096); De Novo Triacylglycerol Biosynthesis TG(20:0/12:0/i-19:0) (SMP0109097); De Novo Triacylglycerol Biosynthesis TG(20:0/12:0/i-20:0) (SMP0109098); De Novo Triacylglycerol Biosynthesis TG(20:0/12:0/i-21:0) (SMP0109099); De Novo Triacylglycerol Biosynthesis TG(20:0/12:0/i-22:0) (SMP0109100); De Novo Triacylglycerol Biosynthesis TG(20:0/12:0/i-24:0) (SMP0109101); De Novo Triacylglycerol Biosynthesis TG(20:0/13:0/10:0) (SMP0108256); De Novo Triacylglycerol Biosynthesis TG(20:0/13:0/13:0) (SMP0108326); De Novo Triacylglycerol Biosynthesis TG(20:0/13:0/15:0) (SMP0108250); De Novo Triacylglycerol Biosynthesis TG(20:0/13:0/16:0) (SMP0108247); De Novo Triacylglycerol Biosynthesis TG(20:0/13:0/21:0) (SMP0108313); De Novo Triacylglycerol Biosynthesis TG(20:0/13:0/22:0) (SMP0108283); De Novo Triacylglycerol Biosynthesis TG(20:0/13:0/8:0) (SMP0108276); De Novo Triacylglycerol Biosynthesis TG(20:0/13:0/a-13:0) (SMP0109102); De Novo Triacylglycerol Biosynthesis TG(20:0/13:0/a-15:0) (SMP0109103); De Novo Triacylglycerol Biosynthesis TG(20:0/13:0/a-17:0) (SMP0109104); De Novo Triacylglycerol Biosynthesis TG(20:0/13:0/a-21:0) (SMP0109105); De Novo Triacylglycerol Biosynthesis TG(20:0/13:0/a-25:0) (SMP0109106); De Novo Triacylglycerol Biosynthesis TG(20:0/13:0/i-12:0) (SMP0109107); De Novo Triacylglycerol Biosynthesis TG(20:0/13:0/i-13:0) (SMP0109108); De Novo Triacylglycerol Biosynthesis TG(20:0/13:0/i-14:0) (SMP0109109); De Novo Triacylglycerol Biosynthesis TG(20:0/13:0/i-15:0) (SMP0109110); De Novo Triacylglycerol Biosynthesis TG(20:0/13:0/i-16:0) (SMP0109111); De Novo Triacylglycerol Biosynthesis TG(20:0/13:0/i-17:0) (SMP0109112); De Novo Triacylglycerol Biosynthesis TG(20:0/13:0/i-18:0) (SMP0109113); De Novo Triacylglycerol Biosynthesis TG(20:0/13:0/i-19:0) (SMP0109114); De Novo Triacylglycerol Biosynthesis TG(20:0/13:0/i-20:0) (SMP0109115); De Novo Triacylglycerol Biosynthesis TG(20:0/13:0/i-21:0) (SMP0109116); De Novo Triacylglycerol Biosynthesis TG(20:0/13:0/i-22:0) (SMP0109117); De Novo Triacylglycerol Biosynthesis TG(20:0/13:0/i-24:0) (SMP0109118); De Novo Triacylglycerol Biosynthesis TG(20:0/14:0/12:0) (SMP0108248); De Novo Triacylglycerol Biosynthesis TG(20:0/14:0/13:0) (SMP0108295); De Novo Triacylglycerol Biosynthesis TG(20:0/14:0/19:0) (SMP0108249); De Novo Triacylglycerol Biosynthesis TG(20:0/14:0/21:0) (SMP0108271); De Novo Triacylglycerol Biosynthesis TG(20:0/14:0/a-13:0) (SMP0109119); De Novo Triacylglycerol Biosynthesis TG(20:0/14:0/a-15:0) (SMP0109120); De Novo Triacylglycerol Biosynthesis TG(20:0/14:0/a-17:0) (SMP0109121); De Novo Triacylglycerol Biosynthesis TG(20:0/14:0/a-21:0) (SMP0109122); De Novo Triacylglycerol Biosynthesis TG(20:0/14:0/a-25:0) (SMP0109123); De Novo Triacylglycerol Biosynthesis TG(20:0/14:0/i-12:0) (SMP0109124); De Novo Triacylglycerol Biosynthesis TG(20:0/14:0/i-13:0) (SMP0109125); De Novo Triacylglycerol Biosynthesis TG(20:0/14:0/i-14:0) (SMP0109126); De Novo Triacylglycerol Biosynthesis TG(20:0/14:0/i-15:0) (SMP0109127); De Novo Triacylglycerol Biosynthesis TG(20:0/14:0/i-16:0) (SMP0109128); De Novo Triacylglycerol Biosynthesis TG(20:0/14:0/i-17:0) (SMP0109129); De Novo Triacylglycerol Biosynthesis TG(20:0/14:0/i-18:0) (SMP0109130); De Novo Triacylglycerol Biosynthesis TG(20:0/14:0/i-19:0) (SMP0109131); De Novo Triacylglycerol Biosynthesis TG(20:0/14:0/i-20:0) (SMP0109132); De Novo Triacylglycerol Biosynthesis TG(20:0/14:0/i-21:0) (SMP0109133); De Novo Triacylglycerol Biosynthesis TG(20:0/14:0/i-22:0) (SMP0109134); De Novo Triacylglycerol Biosynthesis TG(20:0/14:0/i-24:0) (SMP0109135); De Novo Triacylglycerol Biosynthesis TG(20:0/15:0/10:0) (SMP0108267); De Novo Triacylglycerol Biosynthesis TG(20:0/15:0/12:0) (SMP0108324); De Novo Triacylglycerol Biosynthesis TG(20:0/15:0/17:0) (SMP0108284); De Novo Triacylglycerol Biosynthesis TG(20:0/15:0/21:0) (SMP0108306); De Novo Triacylglycerol Biosynthesis TG(20:0/15:0/a-13:0) (SMP0109136); De Novo Triacylglycerol Biosynthesis TG(20:0/15:0/a-15:0) (SMP0109137); De Novo Triacylglycerol Biosynthesis TG(20:0/15:0/a-17:0) (SMP0109138); De Novo Triacylglycerol Biosynthesis TG(20:0/15:0/a-21:0) (SMP0109139); De Novo Triacylglycerol Biosynthesis TG(20:0/15:0/a-25:0) (SMP0109140); De Novo Triacylglycerol Biosynthesis TG(20:0/15:0/i-12:0) (SMP0109141); De Novo Triacylglycerol Biosynthesis TG(20:0/15:0/i-13:0) (SMP0109142); De Novo Triacylglycerol Biosynthesis TG(20:0/15:0/i-14:0) (SMP0109143); De Novo Triacylglycerol Biosynthesis TG(20:0/15:0/i-15:0) (SMP0109144); De Novo Triacylglycerol Biosynthesis TG(20:0/15:0/i-16:0) (SMP0109145); De Novo Triacylglycerol Biosynthesis TG(20:0/15:0/i-17:0) (SMP0109146); De Novo Triacylglycerol Biosynthesis TG(20:0/15:0/i-18:0) (SMP0109147); De Novo Triacylglycerol Biosynthesis TG(20:0/15:0/i-19:0) (SMP0109148); De Novo Triacylglycerol Biosynthesis TG(20:0/15:0/i-20:0) (SMP0109149); De Novo Triacylglycerol Biosynthesis TG(20:0/15:0/i-21:0) (SMP0109150); De Novo Triacylglycerol Biosynthesis TG(20:0/15:0/i-22:0) (SMP0109151); De Novo Triacylglycerol Biosynthesis TG(20:0/15:0/i-24:0) (SMP0109152); De Novo Triacylglycerol Biosynthesis TG(20:0/16:0/10:0) (SMP0108274); De Novo Triacylglycerol Biosynthesis TG(20:0/16:0/19:0) (SMP0108269); De Novo Triacylglycerol Biosynthesis TG(20:0/16:0/21:0) (SMP0108251); De Novo Triacylglycerol Biosynthesis TG(20:0/16:0/a-13:0) (SMP0109153); De Novo Triacylglycerol Biosynthesis TG(20:0/16:0/a-15:0) (SMP0109154); De Novo Triacylglycerol Biosynthesis TG(20:0/16:0/a-17:0) (SMP0109155); De Novo Triacylglycerol Biosynthesis TG(20:0/16:0/a-21:0) (SMP0109156); De Novo Triacylglycerol Biosynthesis TG(20:0/16:0/a-25:0) (SMP0109157); De Novo Triacylglycerol Biosynthesis TG(20:0/16:0/i-12:0) (SMP0109158); De Novo Triacylglycerol Biosynthesis TG(20:0/16:0/i-13:0) (SMP0109159); De Novo Triacylglycerol Biosynthesis TG(20:0/16:0/i-14:0) (SMP0109160); De Novo Triacylglycerol Biosynthesis TG(20:0/16:0/i-15:0) (SMP0109161); De Novo Triacylglycerol Biosynthesis TG(20:0/16:0/i-16:0) (SMP0109162); De Novo Triacylglycerol Biosynthesis TG(20:0/16:0/i-17:0) (SMP0109163); De Novo Triacylglycerol Biosynthesis TG(20:0/16:0/i-18:0) (SMP0109164); De Novo Triacylglycerol Biosynthesis TG(20:0/16:0/i-19:0) (SMP0109165); De Novo Triacylglycerol Biosynthesis TG(20:0/16:0/i-20:0) (SMP0109166); De Novo Triacylglycerol Biosynthesis TG(20:0/16:0/i-21:0) (SMP0109167); De Novo Triacylglycerol Biosynthesis TG(20:0/16:0/i-22:0) (SMP0109168); De Novo Triacylglycerol Biosynthesis TG(20:0/16:0/i-24:0) (SMP0109169); De Novo Triacylglycerol Biosynthesis TG(20:0/17:0/13:0) (SMP0108289); De Novo Triacylglycerol Biosynthesis TG(20:0/17:0/14:0) (SMP0108253); De Novo Triacylglycerol Biosynthesis TG(20:0/17:0/16:0) (SMP0108302); De Novo Triacylglycerol Biosynthesis TG(20:0/17:0/17:0) (SMP0108254); De Novo Triacylglycerol Biosynthesis TG(20:0/17:0/19:0) (SMP0108264); De Novo Triacylglycerol Biosynthesis TG(20:0/17:0/21:0) (SMP0108281); De Novo Triacylglycerol Biosynthesis TG(20:0/17:0/22:0) (SMP0108294); De Novo Triacylglycerol Biosynthesis TG(20:0/17:0/8:0) (SMP0108296); De Novo Triacylglycerol Biosynthesis TG(20:0/17:0/a-13:0) (SMP0109170); De Novo Triacylglycerol Biosynthesis TG(20:0/17:0/a-15:0) (SMP0109171); De Novo Triacylglycerol Biosynthesis TG(20:0/17:0/a-17:0) (SMP0109172); De Novo Triacylglycerol Biosynthesis TG(20:0/17:0/a-21:0) (SMP0109173); De Novo Triacylglycerol Biosynthesis TG(20:0/17:0/a-25:0) (SMP0109174); De Novo Triacylglycerol Biosynthesis TG(20:0/17:0/i-12:0) (SMP0109175); De Novo Triacylglycerol Biosynthesis TG(20:0/17:0/i-13:0) (SMP0109176); De Novo Triacylglycerol Biosynthesis TG(20:0/17:0/i-14:0) (SMP0109177); De Novo Triacylglycerol Biosynthesis TG(20:0/17:0/i-15:0) (SMP0109178); De Novo Triacylglycerol Biosynthesis TG(20:0/17:0/i-16:0) (SMP0109179); De Novo Triacylglycerol Biosynthesis TG(20:0/17:0/i-17:0) (SMP0109180); De Novo Triacylglycerol Biosynthesis TG(20:0/17:0/i-18:0) (SMP0109181); De Novo Triacylglycerol Biosynthesis TG(20:0/17:0/i-19:0) (SMP0109182); De Novo Triacylglycerol Biosynthesis TG(20:0/17:0/i-20:0) (SMP0109183); De Novo Triacylglycerol Biosynthesis TG(20:0/17:0/i-21:0) (SMP0109184); De Novo Triacylglycerol Biosynthesis TG(20:0/17:0/i-22:0) (SMP0109185); De Novo Triacylglycerol Biosynthesis TG(20:0/17:0/i-24:0) (SMP0109186); De Novo Triacylglycerol Biosynthesis TG(20:0/18:0/10:0) (SMP0108315); De Novo Triacylglycerol Biosynthesis TG(20:0/18:0/13:0) (SMP0108307); De Novo Triacylglycerol Biosynthesis TG(20:0/18:0/17:0) (SMP0108273); De Novo Triacylglycerol Biosynthesis TG(20:0/18:0/21:0) (SMP0108323); De Novo Triacylglycerol Biosynthesis TG(20:0/18:0/8:0) (SMP0108287); De Novo Triacylglycerol Biosynthesis TG(20:0/18:0/a-13:0) (SMP0109187); De Novo Triacylglycerol Biosynthesis TG(20:0/18:0/a-15:0) (SMP0109188); De Novo Triacylglycerol Biosynthesis TG(20:0/18:0/a-17:0) (SMP0109189); De Novo Triacylglycerol Biosynthesis TG(20:0/18:0/a-21:0) (SMP0109190); De Novo Triacylglycerol Biosynthesis TG(20:0/18:0/a-25:0) (SMP0109191); De Novo Triacylglycerol Biosynthesis TG(20:0/18:0/i-12:0) (SMP0109192); De Novo Triacylglycerol Biosynthesis TG(20:0/18:0/i-13:0) (SMP0109193); De Novo Triacylglycerol Biosynthesis TG(20:0/18:0/i-14:0) (SMP0109194); De Novo Triacylglycerol Biosynthesis TG(20:0/18:0/i-15:0) (SMP0109195); De Novo Triacylglycerol Biosynthesis TG(20:0/18:0/i-16:0) (SMP0109196); De Novo Triacylglycerol Biosynthesis TG(20:0/18:0/i-17:0) (SMP0109197); De Novo Triacylglycerol Biosynthesis TG(20:0/18:0/i-18:0) (SMP0109198); De Novo Triacylglycerol Biosynthesis TG(20:0/18:0/i-19:0) (SMP0109199); De Novo Triacylglycerol Biosynthesis TG(20:0/18:0/i-20:0) (SMP0109200); De Novo Triacylglycerol Biosynthesis TG(20:0/18:0/i-21:0) (SMP0109201); De Novo Triacylglycerol Biosynthesis TG(20:0/18:0/i-22:0) (SMP0109202); De Novo Triacylglycerol Biosynthesis TG(20:0/18:0/i-24:0) (SMP0109203); De Novo Triacylglycerol Biosynthesis TG(20:0/19:0/13:0) (SMP0108291); De Novo Triacylglycerol Biosynthesis TG(20:0/19:0/15:0) (SMP0108272); De Novo Triacylglycerol Biosynthesis TG(20:0/19:0/18:0) (SMP0108258); De Novo Triacylglycerol Biosynthesis TG(20:0/19:0/a-13:0) (SMP0109204); De Novo Triacylglycerol Biosynthesis TG(20:0/19:0/a-15:0) (SMP0109205); De Novo Triacylglycerol Biosynthesis TG(20:0/19:0/a-17:0) (SMP0109206); De Novo Triacylglycerol Biosynthesis TG(20:0/19:0/i-12:0) (SMP0109207); De Novo Triacylglycerol Biosynthesis TG(20:0/19:0/i-13:0) (SMP0109208); De Novo Triacylglycerol Biosynthesis TG(20:0/19:0/i-14:0) (SMP0109209); De Novo Triacylglycerol Biosynthesis TG(20:0/19:0/i-15:0) (SMP0109210); De Novo Triacylglycerol Biosynthesis TG(20:0/19:0/i-16:0) (SMP0109211); De Novo Triacylglycerol Biosynthesis TG(20:0/19:0/i-17:0) (SMP0109212); De Novo Triacylglycerol Biosynthesis TG(20:0/19:0/i-18:0) (SMP0109213); De Novo Triacylglycerol Biosynthesis TG(20:0/20:0/10:0) (SMP0108309); De Novo Triacylglycerol Biosynthesis TG(20:0/20:0/12:0) (SMP0108333); De Novo Triacylglycerol Biosynthesis TG(20:0/20:0/13:0) (SMP0108329); De Novo Triacylglycerol Biosynthesis TG(20:0/20:0/17:0) (SMP0108303); De Novo Triacylglycerol Biosynthesis TG(20:0/20:0/19:0) (SMP0108321); De Novo Triacylglycerol Biosynthesis TG(20:0/20:0/20:0) (SMP0076182); De Novo Triacylglycerol Biosynthesis TG(20:0/20:0/20:1(11Z)) (SMP0076183); De Novo Triacylglycerol Biosynthesis TG(20:0/20:0/20:2(11Z,14Z)) (SMP0076184); De Novo Triacylglycerol Biosynthesis TG(20:0/20:0/20:3(5Z,8Z,11Z)) (SMP0076185); De Novo Triacylglycerol Biosynthesis TG(20:0/20:0/20:3(8Z,11Z,14Z)) (SMP0076186); De Novo Triacylglycerol Biosynthesis TG(20:0/20:0/20:4(5Z,8Z,11Z,14Z)) (SMP0076187); De Novo Triacylglycerol Biosynthesis TG(20:0/20:0/20:4(8Z,11Z,14Z,17Z)) (SMP0076188); De Novo Triacylglycerol Biosynthesis TG(20:0/20:0/20:5(5Z,8Z,11Z,14Z,17Z)) (SMP0076189); De Novo Triacylglycerol Biosynthesis TG(20:0/20:0/21:0) (SMP0108390); De Novo Triacylglycerol Biosynthesis TG(20:0/20:0/22:0) (SMP0076190); De Novo Triacylglycerol Biosynthesis TG(20:0/20:0/22:1(13Z)) (SMP0076191); De Novo Triacylglycerol Biosynthesis TG(20:0/20:0/22:2(13Z,16Z)) (SMP0076192); De Novo Triacylglycerol Biosynthesis TG(20:0/20:0/22:4(7Z,10Z,13Z,16Z)) (SMP0076193); De Novo Triacylglycerol Biosynthesis TG(20:0/20:0/22:5(4Z,7Z,10Z,13Z,16Z)) (SMP0076194); De Novo Triacylglycerol Biosynthesis TG(20:0/20:0/22:5(7Z,10Z,13Z,16Z,19Z)) (SMP0076195); De Novo Triacylglycerol Biosynthesis TG(20:0/20:0/22:6(4Z,7Z,10Z,13Z,16Z,19Z)) (SMP0076196); De Novo Triacylglycerol Biosynthesis TG(20:0/20:0/24:0) (SMP0076197); De Novo Triacylglycerol Biosynthesis TG(20:0/20:0/24:1(15Z)) (SMP0076198); De Novo Triacylglycerol Biosynthesis TG(20:0/20:0/8:0) (SMP0108268); De Novo Triacylglycerol Biosynthesis TG(20:0/20:0/a-13:0) (SMP0109214); De Novo Triacylglycerol Biosynthesis TG(20:0/20:0/a-15:0) (SMP0109215); De Novo Triacylglycerol Biosynthesis TG(20:0/20:0/a-17:0) (SMP0109216); De Novo Triacylglycerol Biosynthesis TG(20:0/20:0/a-21:0) (SMP0109217); De Novo Triacylglycerol Biosynthesis TG(20:0/20:0/a-25:0) (SMP0109218); De Novo Triacylglycerol Biosynthesis TG(20:0/20:0/i-12:0) (SMP0109219); De Novo Triacylglycerol Biosynthesis TG(20:0/20:0/i-13:0) (SMP0109220); De Novo Triacylglycerol Biosynthesis TG(20:0/20:0/i-14:0) (SMP0109221); De Novo Triacylglycerol Biosynthesis TG(20:0/20:0/i-15:0) (SMP0109222); De Novo Triacylglycerol Biosynthesis TG(20:0/20:0/i-16:0) (SMP0109223); De Novo Triacylglycerol Biosynthesis TG(20:0/20:0/i-17:0) (SMP0109224); De Novo Triacylglycerol Biosynthesis TG(20:0/20:0/i-18:0) (SMP0109225); De Novo Triacylglycerol Biosynthesis TG(20:0/20:0/i-19:0) (SMP0109226); De Novo Triacylglycerol Biosynthesis TG(20:0/20:0/i-20:0) (SMP0109227); De Novo Triacylglycerol Biosynthesis TG(20:0/20:0/i-21:0) (SMP0109228); De Novo Triacylglycerol Biosynthesis TG(20:0/20:0/i-22:0) (SMP0109229); De Novo Triacylglycerol Biosynthesis TG(20:0/20:0/i-24:0) (SMP0109230); De Novo Triacylglycerol Biosynthesis TG(20:0/20:1(11Z)/20:1(11Z)) (SMP0076199); De Novo Triacylglycerol Biosynthesis TG(20:0/20:1(11Z)/20:2(11Z,14Z)) (SMP0076200); De Novo Triacylglycerol Biosynthesis TG(20:0/20:1(11Z)/20:3(5Z,8Z,11Z)) (SMP0076201); De Novo Triacylglycerol Biosynthesis TG(20:0/20:1(11Z)/20:3(8Z,11Z,14Z)) (SMP0076202); De Novo Triacylglycerol Biosynthesis TG(20:0/20:1(11Z)/20:4(5Z,8Z,11Z,14Z)) (SMP0076203); De Novo Triacylglycerol Biosynthesis TG(20:0/20:1(11Z)/20:4(8Z,11Z,14Z,17Z)) (SMP0076204); De Novo Triacylglycerol Biosynthesis TG(20:0/20:1(11Z)/20:5(5Z,8Z,11Z,14Z,17Z)) (SMP0076205); De Novo Triacylglycerol Biosynthesis TG(20:0/20:1(11Z)/22:0) (SMP0076206); De Novo Triacylglycerol Biosynthesis TG(20:0/20:1(11Z)/22:1(13Z)) (SMP0076207); De Novo Triacylglycerol Biosynthesis TG(20:0/20:1(11Z)/22:2(13Z,16Z)) (SMP0076208); De Novo Triacylglycerol Biosynthesis TG(20:0/20:1(11Z)/22:4(7Z,10Z,13Z,16Z)) (SMP0076209); De Novo Triacylglycerol Biosynthesis TG(20:0/20:1(11Z)/22:5(4Z,7Z,10Z,13Z,16Z)) (SMP0076210); De Novo Triacylglycerol Biosynthesis TG(20:0/20:1(11Z)/22:5(7Z,10Z,13Z,16Z,19Z)) (SMP0076211); De Novo Triacylglycerol Biosynthesis TG(20:0/20:1(11Z)/22:6(4Z,7Z,10Z,13Z,16Z,19Z)) (SMP0076212); De Novo Triacylglycerol Biosynthesis TG(20:0/20:1(11Z)/24:0) (SMP0076213); De Novo Triacylglycerol Biosynthesis TG(20:0/20:1(11Z)/24:1(15Z)) (SMP0076214); De Novo Triacylglycerol Biosynthesis TG(20:0/20:2(11Z,14Z)/20:2(11Z,14Z)) (SMP0076215); De Novo Triacylglycerol Biosynthesis TG(20:0/20:2(11Z,14Z)/20:3(5Z,8Z,11Z)) (SMP0076216); De Novo Triacylglycerol Biosynthesis TG(20:0/20:2(11Z,14Z)/20:3(8Z,11Z,14Z)) (SMP0076217); De Novo Triacylglycerol Biosynthesis TG(20:0/20:2(11Z,14Z)/20:4(5Z,8Z,11Z,14Z)) (SMP0076218); De Novo Triacylglycerol Biosynthesis TG(20:0/20:2(11Z,14Z)/20:4(8Z,11Z,14Z,17Z)) (SMP0076219); De Novo Triacylglycerol Biosynthesis TG(20:0/20:2(11Z,14Z)/20:5(5Z,8Z,11Z,14Z,17Z)) (SMP0076220); De Novo Triacylglycerol Biosynthesis TG(20:0/20:2(11Z,14Z)/22:0) (SMP0076221); De Novo Triacylglycerol Biosynthesis TG(20:0/20:2(11Z,14Z)/22:1(13Z)) (SMP0076222); De Novo Triacylglycerol Biosynthesis TG(20:0/20:2(11Z,14Z)/22:2(13Z,16Z)) (SMP0076223); De Novo Triacylglycerol Biosynthesis TG(20:0/20:2(11Z,14Z)/22:4(7Z,10Z,13Z,16Z)) (SMP0076224); De Novo Triacylglycerol Biosynthesis TG(20:0/20:2(11Z,14Z)/22:5(4Z,7Z,10Z,13Z,16Z)) (SMP0076225); De Novo Triacylglycerol Biosynthesis TG(20:0/20:2(11Z,14Z)/22:5(7Z,10Z,13Z,16Z,19Z)) (SMP0076226); De Novo Triacylglycerol Biosynthesis TG(20:0/20:2(11Z,14Z)/22:6(4Z,7Z,10Z,13Z,16Z,19Z)) (SMP0076227); De Novo Triacylglycerol Biosynthesis TG(20:0/20:2(11Z,14Z)/24:0) (SMP0076228); De Novo Triacylglycerol Biosynthesis TG(20:0/20:2(11Z,14Z)/24:1(15Z)) (SMP0076229); De Novo Triacylglycerol Biosynthesis TG(20:0/20:3(5Z,8Z,11Z)/20:3(5Z,8Z,11Z)) (SMP0076230); De Novo Triacylglycerol Biosynthesis TG(20:0/20:3(5Z,8Z,11Z)/20:3(8Z,11Z,14Z)) (SMP0076231); De Novo Triacylglycerol Biosynthesis TG(20:0/20:3(5Z,8Z,11Z)/20:4(5Z,8Z,11Z,14Z)) (SMP0076232); De Novo Triacylglycerol Biosynthesis TG(20:0/20:3(5Z,8Z,11Z)/20:4(8Z,11Z,14Z,17Z)) (SMP0076233); De Novo Triacylglycerol Biosynthesis TG(20:0/20:3(5Z,8Z,11Z)/20:5(5Z,8Z,11Z,14Z,17Z)) (SMP0076234); De Novo Triacylglycerol Biosynthesis TG(20:0/20:3(5Z,8Z,11Z)/22:0) (SMP0076235); De Novo Triacylglycerol Biosynthesis TG(20:0/20:3(5Z,8Z,11Z)/22:1(13Z)) (SMP0076236); De Novo Triacylglycerol Biosynthesis TG(20:0/20:3(5Z,8Z,11Z)/22:2(13Z,16Z)) (SMP0076237); De Novo Triacylglycerol Biosynthesis TG(20:0/20:3(5Z,8Z,11Z)/22:4(7Z,10Z,13Z,16Z)) (SMP0076238); De Novo Triacylglycerol Biosynthesis TG(20:0/20:3(5Z,8Z,11Z)/22:5(4Z,7Z,10Z,13Z,16Z)) (SMP0076239); De Novo Triacylglycerol Biosynthesis TG(20:0/20:3(5Z,8Z,11Z)/22:5(7Z,10Z,13Z,16Z,19Z)) (SMP0076240)

Protein: Dihydroxyacetone phosphate acyltransferase (gene GNPAT, UniProt A4IF87, BMDBP00212) (part 33 of 47)